XB-ART-52202: Identification of p62/SQSTM1 as a component of non-canonical Wnt VANGL2-JNK signalling in breast cancer. PMID:26754771
Organism: Xenopus laevis
Type: Gene Ontology causal activity model

Steps, upstream to downstream:
1. activity of sqstm1.L [PMID 26754771]
   positively regulates (+) step 4 (JNK cascade) [PMID 26754771]
2. protein binding, enabled by sqstm1.L [PMID 26754771]
   input: vangl2.L [PMID 26754771]
3. activity of vangl2.L [PMID 26754771]
   positively regulates (+) step 4 (JNK cascade) [PMID 26754771]
4. JNK cascade
   is causally upstream of or within step 5 (non-canonical Wnt signaling pathway) [PMID 26754771]
5. non-canonical Wnt signaling pathway
   is causally upstream of or within, positive effect (+) neural tube closure [PMID 26754771]
Other statements:
- protein binding
- sqstm1.L
- vangl2.L

Gene products: sqstm1.L, vangl2.L